L-lactate dehydrogenase (L-lactate dehydrogenase A chain, ldha, UniProt Q9PVK5)

Organism: Danio rerio
EC: 1.1.1.27
Copies in the complex: 4

Reactions catalysed:
Pyruvic acid + NADH + Hydrogen Ion <=> L-Lactic acid + NAD + Hydrogen Ion